Reactions and enzymes of one metabolic pathway
1. xylitol + NAD+ = D-xylulose + NADH + H+
   enzyme: L-xylulose reductase (EC 1.1.1.10) [Homo sapiens DCXR; Mus musculus Dcxr]; L-iditol 2-dehydrogenase (EC 1.1.1.14) [Homo sapiens SORD; Mus musculus Sord; Bacillus subtilis subsp. subtilis str. 168 gutB]; D-iditol 2-dehydrogenase (EC 1.1.1.15); D-arabinitol 2-dehydrogenase (EC 1.1.1.250); D-xylulose reductase (EC 1.1.1.9) [Homo sapiens SORD; Mus musculus Sord; Saccharomyces cerevisiae S288C SOR1, SOR2, XYL2; Arabidopsis thaliana SDH; Bacillus subtilis subsp. subtilis str. 168 gutB]; xylitol dehydrogenase (NAD+) (EC 1.1.1.B19)
   note: natural substrates
   ids: KEGG R01896,R05831; MetaCyc D-XYLULOSE-REDUCTASE-RXN,RXN-11825; SABIO-RK 1954,8244; BRENDA BR26053,BR49523
2. D-arabinitol + NAD+ = D-xylulose + NADH + H+
   enzyme: L-xylulose reductase (EC 1.1.1.10) [Homo sapiens DCXR; Mus musculus Dcxr]; D-arabinitol 4-dehydrogenase (EC 1.1.1.11); L-iditol 2-dehydrogenase (EC 1.1.1.14) [Homo sapiens SORD; Mus musculus Sord; Bacillus subtilis subsp. subtilis str. 168 gutB]; D-arabinitol dehydrogenase (NADP+) (EC 1.1.1.287); ribitol 2-dehydrogenase (EC 1.1.1.56) [Homo sapiens SORD; Arabidopsis thaliana SDH]; mannitol 2-dehydrogenase (EC 1.1.1.67) [Saccharomyces cerevisiae S288C DSF1, MAN2]
   note: natural substrates
   ids: KEGG R05604; MetaCyc D-ARABINITOL-4-DEHYDROGENASE-RXN; BRENDA BR29175
3. ribitol + NAD+ = D-ribulose + NADH + H+
   enzyme: apiose 1-reductase (EC 1.1.1.114); L-iditol 2-dehydrogenase (EC 1.1.1.14) [Homo sapiens SORD; Mus musculus Sord; Bacillus subtilis subsp. subtilis str. 168 gutB]; D-arabinitol dehydrogenase (NADP+) (EC 1.1.1.287); ribitol 2-dehydrogenase (EC 1.1.1.56) [Homo sapiens SORD; Arabidopsis thaliana SDH]; D-xylulose reductase (EC 1.1.1.9) [Homo sapiens SORD; Mus musculus Sord; Saccharomyces cerevisiae S288C SOR1, SOR2, XYL2; Arabidopsis thaliana SDH; Bacillus subtilis subsp. subtilis str. 168 gutB]
   note: natural substrates
   ids: KEGG R01895; MetaCyc RIBITOL-2-DEHYDROGENASE-RXN; SABIO-RK 1953; BRENDA BR29319
4. D-mannitol 1-phosphate + NAD+ = D-fructose 6-phosphate + NADH + H+
   enzyme: mannitol-1-phosphate 5-dehydrogenase (EC 1.1.1.17) [Escherichia coli K-12 mtlD; Bacillus subtilis subsp. subtilis str. 168 mtlD]
   note: natural substrates
   ids: KEGG R00758,R02703; MetaCyc MANNPDEHYDROG-RXN; SABIO-RK 1115; BRENDA BR36702
5. glycerol + NAD+ = glycerone + NADH + H+
   enzyme:  (EC 1.1.1); alcohol dehydrogenase (EC 1.1.1.1) [Homo sapiens ADH1A, ADH1B, ADH1C, ADH6, ADH7, ADH5; Mus musculus Adh1, Adh7, Adh5; Saccharomyces cerevisiae S288C ADH1, ADH2, ADH3, ADH4, ADH5, SFA1; Escherichia coli K-12 yiaY, adhE, adhP, eutG, frmA; Arabidopsis thaliana ADH1, At1g22430, At1g22440, At1g32780, At1g64710, At4g22110, At5g24760, At5g42250, ADH2]; D-arabinitol 4-dehydrogenase (EC 1.1.1.11); L-iditol 2-dehydrogenase (EC 1.1.1.14) [Homo sapiens SORD; Mus musculus Sord; Bacillus subtilis subsp. subtilis str. 168 gutB]; glycerol 2-dehydrogenase (NADP+) (EC 1.1.1.156) [Saccharomyces cerevisiae S288C GCY1]; 1,3-propanediol dehydrogenase (EC 1.1.1.202); aldose reductase (EC 1.1.1.21) [Homo sapiens AKR1B1; Mus musculus Akr1b7, Akr1b8, Akr1b1; Saccharomyces cerevisiae S288C GRE3]; D-arabinitol dehydrogenase (NADP+) (EC 1.1.1.287); glycerol dehydrogenase (EC 1.1.1.6) [Escherichia coli K-12 gldA]; D-xylulose reductase (EC 1.1.1.9) [Homo sapiens SORD; Mus musculus Sord; Saccharomyces cerevisiae S288C SOR1, SOR2, XYL2; Arabidopsis thaliana SDH; Bacillus subtilis subsp. subtilis str. 168 gutB]; glycerol dehydrogenase (acceptor) (EC 1.1.99.22)
   note: natural substrates
   ids: KEGG R01034; MetaCyc GLYCDEH-RXN,RXN-11708_WOP; SABIO-RK 1322; BRENDA BR47364
6. ATP + glycerol = ADP + sn-glycerol 3-phosphate
   enzyme: glycerol kinase (EC 2.7.1.30) [Homo sapiens GK2, GK3, GK5, GK; Mus musculus Gk2, Gk5, Gk; Saccharomyces cerevisiae S288C GUT1; Escherichia coli K-12 glpK; Arabidopsis thaliana GLPK; Bacillus subtilis subsp. subtilis str. 168 glpK]; acetate kinase (EC 2.7.2.1) [Escherichia coli K-12 ackA, eutP, eutQ; Bacillus subtilis subsp. subtilis str. 168 ackA]
   note: natural substrates
   ids: KEGG R00847; MetaCyc GLYCEROL-KIN-RXN; SABIO-RK 99; BRENDA BR47770
7. phosphoenolpyruvate + glycerone = pyruvate + glycerone phosphate
   enzyme: phosphoenolpyruvate-glycerone phosphotransferase (EC 2.7.1.121) [Escherichia coli K-12 dhaK, dhaL, dhaM]
   note: natural substrates
   ids: KEGG R01012; MetaCyc 2.7.1.121-RXN; SABIO-RK 1304; BRENDA BR47735
8. D-sorbitol 6-phosphate + NAD+ = D-fructose 6-phosphate + NADH + H+
   enzyme: sorbitol-6-phosphate 2-dehydrogenase (EC 1.1.1.140) [Escherichia coli K-12 srlD]
   note: natural substrates
   ids: KEGG R07133; BRENDA BR29206
9. sn-glycerol 3-phosphate + a quinone = glycerone phosphate + a quinol
   enzyme: glycerol-3-phosphate dehydrogenase (EC 1.1.5.3) [Homo sapiens GPD2; Mus musculus Gpd2; Saccharomyces cerevisiae S288C GUT2; Escherichia coli K-12 glpA, glpB, glpD; Arabidopsis thaliana SDP6; Bacillus subtilis subsp. subtilis str. 168 glpD]
   note: natural substrates
   ids: KEGG R00849; BRENDA BR48992,BS401894
10. galactitol 1-phosphate + NAD+ = D-tagatose 6-phosphate + NADH + H+
   enzyme: galactitol-1-phosphate 5-dehydrogenase (EC 1.1.1.251) [Escherichia coli K-12 gatD]
   note: natural substrates
   ids: KEGG R05571; BRENDA BR920
11. D-sorbitol + NAD+ = D-fructose + NADH + H+
   enzyme: L-arabinitol 4-dehydrogenase (EC 1.1.1.12); L-iditol 2-dehydrogenase (EC 1.1.1.14) [Homo sapiens SORD; Mus musculus Sord; Bacillus subtilis subsp. subtilis str. 168 gutB]; D-iditol 2-dehydrogenase (EC 1.1.1.15); galactitol 2-dehydrogenase (EC 1.1.1.16); aldose reductase (EC 1.1.1.21) [Homo sapiens AKR1B1; Mus musculus Akr1b7, Akr1b8, Akr1b1; Saccharomyces cerevisiae S288C GRE3]; D-xylulose reductase (EC 1.1.1.9) [Homo sapiens SORD; Mus musculus Sord; Saccharomyces cerevisiae S288C SOR1, SOR2, XYL2; Arabidopsis thaliana SDH; Bacillus subtilis subsp. subtilis str. 168 gutB]; D-sorbitol dehydrogenase (acceptor) (EC 1.1.99.21)
   note: natural substrates
   ids: KEGG R00875; SABIO-RK 1206,8396; BRENDA BS165118,BS187172
12. ATP + D-xylulose = ADP + D-xylulose 5-phosphate
   enzyme: ribulokinase (EC 2.7.1.16) [Escherichia coli K-12 araB; Bacillus subtilis subsp. subtilis str. 168 araB]; xylulokinase (EC 2.7.1.17) [Homo sapiens XYLB; Mus musculus Xylb; Saccharomyces cerevisiae S288C XKS1; Escherichia coli K-12 xylB; Arabidopsis thaliana XK2; Bacillus subtilis subsp. subtilis str. 168 xylB]
   note: natural substrates
   ids: KEGG R01639; MetaCyc XYLULOKIN-RXN; SABIO-RK 1779; BRENDA BR48062
13. ATP + glycerone = ADP + glycerone phosphate
   enzyme: triokinase (EC 2.7.1.28) [Homo sapiens TKFC; Mus musculus Tkfc; Saccharomyces cerevisiae S288C DAK1, DAK2]; glycerone kinase (EC 2.7.1.29) [Homo sapiens TKFC; Mus musculus Tkfc; Saccharomyces cerevisiae S288C DAK1, DAK2]; glycerol kinase (EC 2.7.1.30) [Homo sapiens GK2, GK3, GK5, GK; Mus musculus Gk2, Gk5, Gk; Saccharomyces cerevisiae S288C GUT1; Escherichia coli K-12 glpK; Arabidopsis thaliana GLPK; Bacillus subtilis subsp. subtilis str. 168 glpK]
   note: natural substrates
   ids: KEGG R01011; MetaCyc GLYCERONE-KINASE-RXN; SABIO-RK 1303; BRENDA BR47768
14. ATP + D-tagatose 6-phosphate = ADP + D-tagatose 1,6-bisphosphate
   enzyme: 6-phosphofructokinase (EC 2.7.1.11) [Homo sapiens PFKL, PFKM, PFKP; Mus musculus Pfkl, Pfkm, Pfkp; Saccharomyces cerevisiae S288C PFK1, PFK2; Escherichia coli K-12 pfkA, pfkB; Arabidopsis thaliana PFK1, PFK2, PFK3, PFK4, PFK5, PFK6, PFK7; Bacillus subtilis subsp. subtilis str. 168 pfkA]; tagatose-6-phosphate kinase (EC 2.7.1.144); 1-phosphofructokinase (EC 2.7.1.56) [Escherichia coli K-12 fruK; Bacillus subtilis subsp. subtilis str. 168 fruK]
   note: natural substrates
   ids: KEGG R03236; MetaCyc TAGAKIN-RXN; SABIO-RK 3059; BRENDA BR47754
15. D-tagatose 1,6-bisphosphate = glycerone phosphate + D-glyceraldehyde 3-phosphate
   enzyme: fructose-bisphosphate aldolase (EC 4.1.2.13) [Homo sapiens ALDOA, ALDOB, ALDOC; Mus musculus Aldoa, Aldob, Aldoc; Saccharomyces cerevisiae S288C FBA1; Escherichia coli K-12 fbaB, fbaA; Arabidopsis thaliana FBA4, FBA5, FBA6, FBA7, FBA8, FBA1, FBA2, FBA3; Bacillus subtilis subsp. subtilis str. 168 fbaA]; tagatose-bisphosphate aldolase (EC 4.1.2.40) [Escherichia coli K-12 gatY, kbaY]
   note: natural substrates
   ids: KEGG R01069; MetaCyc TAGAALDOL-RXN; SABIO-RK 1339; BRENDA BR372
Gene names in square brackets are Swiss-Prot proteins with that EC number.

Pathway: degradation of sugar alcohols (BRENDA pathway; reactions matched in BKMS-react)